Probable ubiquitin carboxyl-terminal hydrolase FAF-X (gene USP9X, UniProt P70398, HMDBP14487); also called Deubiquitinating enzyme FAF-X, Fat facets homolog, Fat facets protein-related, X-linked, Ubiquitin carboxyl-terminal hydrolase FAM, Ubiquitin thioesterase FAF-X, Ubiquitin-specific protease 9, X chromosome, Ubiquitin-specific-processing protease FAF-X

Organism: Mus musculus
EC: 3.4.19.12
Specific function: Deubiquitinase involved both in the processing of ubiquitin precursors and of ubiquitinated proteins. May therefore play an important regulatory role at the level of protein turnover by preventing degradation of proteins through the removal of conjugated ubiquitin. Specifically hydrolyzes 'Lys-48'-, 'Lys-29'- and 'Lys-33'-linked polyubiquitins chains. Essential component of TGF-beta/BMP signaling cascade. Specifically deubiquitinates monoubiquitinated SMAD4, opposing the activity of E3 ubiquitin-protein ligase TRIM33. Deubiquitinates alkylation repair enzyme ALKBH3. OTUD4 recruits USP7 and USP9X to stabilize ALKBH3, thereby promoting the repair of alkylated DNA lesions. Regulates chromosome alignment and segregation in mitosis by regulating the localization of BIRC5/survivin to mitotic centromeres (By similarity). Involved in axonal growth and neuronal cell migration (By similarity) (PubMed:24607389). Regulates cellular clock function by enhancing the protein stability and transcriptional activity of the core circadian protein ARNTL/BMAL1 via its deubiquitinating activity (PubMed:29626158).
Domains: UCH (PF00443), DUF3517 (PF12030)

Associated metabolites:
TGF-beta

Gene Ontology:
Biological process: protein deubiquitination; hippocampus development; chromosome segregation; rhythmic process; transforming growth factor beta receptor signaling pathway; cell migration; protein stabilization; axon extension; regulation of circadian rhythm; BMP signaling pathway; neuron migration; post-embryonic development; regulation of T cell receptor signaling pathway; protein deubiquitination involved in ubiquitin-dependent protein catabolic process; positive regulation of DNA demethylation; in utero embryonic development; cellular response to transforming growth factor beta stimulus; neuron projection extension; cerebellar cortex structural organization; cell cycle; cell division
Cellular component: cytoplasm; growth cone; apical part of cell; nucleus; cytosol
Molecular function: Lys48-specific deubiquitinase activity; deubiquitinase activity; co-SMAD binding; thiol-dependent deubiquitinase; cysteine-type endopeptidase activity; ubiquitin protein ligase binding

References:
PMID 9119401, PMID 21183079, PMID 19468303, PMID 17242355, PMID 17947660, PMID 9178254, PMID 24607389, PMID 29626158